Organism: Bos taurus
Type: enzyme
General function: Involved in ATP binding

Associated metabolites:
Zinc

Protein: CHD4 protein (gene CHD4, UniProt A7E3C8, BMDBP02533)